2-oxobutanoate degradation I

Organisms with evidence: Homo sapiens, Metallosphaera sedula, Cereibacter sphaeroides, Haloarcula marismortui, Chloroflexus aurantiacus, Rattus norvegicus, Acidianus brierleyi, Propionibacterium freudenreichii subsp. shermanii, Escherichia coli str. K-12 substr. MG1655
Source: MetaCyc

Identifier: PWY-5130
Synonyms: 2-oxobutanoate degradation I,2-oxobutyrate catabolism,2-oxobutyrate degradation
Pathway class: 2-Oxobutanoate Degradation
Sub-pathways: propanoyl CoA degradation I
Linked pathways: succinyl-CoA -> TCA cycle
Expected taxonomic range: Eukaryota; Bacteria

Reactions in order:
1. 2-oxobutanoate + coenzyme A + NAD+ => propanoyl-CoA + CO2 + NADH (EC 1.2.1.25; RXN-7790)
   enzyme: 2-oxobutanoate dehydrogenase [Homo sapiens], encoded by BCKDHB (P21953) + BCKDHA (P12694) + DBT (P11182) + DLD (P09622)
2. ATP + propanoyl-CoA + hydrogencarbonate <=> H+ + (S)-methylmalonyl-CoA + phosphate + ADP (EC 6.4.1.3; PROPIONYL-COA-CARBOXY-RXN)
   enzyme: propionyl CoA carboxylase [Metallosphaera sedula], encoded by Msed_1375 (A4YGI1) + Msed_0148 (A4YD23) + Msed_0147 (A4YD22); cofactors: biotin; inhibited by coenzyme A, succinyl-CoA, malonyl-CoA
   enzyme: propionyl-CoA carboxylase [Cereibacter sphaeroides], encoded by pccA (Q3J4D9) + pccB (RHOS4_07730)
   enzyme: propionyl-CoA carboxylase [Haloarcula marismortui], encoded by pccB (Q5UWC0)
   enzyme: propionyl-CoA carboxylase [Chloroflexus aurantiacus], encoded by Caur_3435 (A9WKJ2) + Caur_2034 (A9WEI4)
   enzyme: propionyl-CoA carboxylase [Homo sapiens], encoded by PCCA (P05165); located in mitochondrion
   enzyme: propionyl-CoA carboxylase [Rattus norvegicus], encoded by Pcca (P14882) + Pccb (P07633); cofactors: biotin
   enzyme: propionyl-CoA carboxylase, gene not recorded; inhibited by K+, Na+
   enzyme: propionyl CoA carboxylase [Acidianus brierleyi], encoded by accB (Q877I4) + accC (Q877I5) + pccB (Q877I3); cofactors: biotin
   enzyme: propionyl-CoA carboxylase [Homo sapiens], encoded by PCCB (Q96CX0); located in cytoplasm, mitochondrion
3. (S)-methylmalonyl-CoA <=> (R)-methylmalonyl-CoA (EC 5.1.99.1; METHYLMALONYL-COA-EPIM-RXN)
   enzyme: methylmalonyl-CoA epimerase [Chloroflexus aurantiacus], encoded by mcee (A9WGS0)
   enzyme: DL-methylmalonyl-CoA racemase, gene not recorded (protein methylmalonyl-CoA racemase subunit); activated by Co2+, Fe2+, succinyl-CoA (allosteric), Mn2+; inhibited by EDTA, acetyl-CoA, coenzyme A, Cd2+, Cu2+, glutaryl-CoA, malonyl-CoA, Zn2+, octanoyl-CoA, propanoyl-CoA, butanoyl-CoA
   enzyme: methylmalonyl-CoA epimerase [Cereibacter sphaeroides], encoded by epi (B8XVS7); cofactors: Co2+
   enzyme: methylmalonyl-CoA epimerase [Homo sapiens], encoded by MCEE (Q96PE7)
   enzyme: methylmalonyl CoA epimerase [Propionibacterium freudenreichii], encoded by GI:18042134 (Q8VQN0); cofactors: Co2+
   enzyme: methylmalonyl-CoA epimerase [Metallosphaera sedula], encoded by Msed_0639 (A4YEG2); cofactors: Mg2+, Ni2+, Co2+
   enzyme: methylmalonyl-CoA epimerase, gene not recorded
4. (R)-methylmalonyl-CoA <=> succinyl-CoA (EC 5.4.99.2; METHYLMALONYL-COA-MUT-RXN)
   enzyme: methylmalonyl-CoA mutase [Propionibacterium freudenreichii], encoded by mutA (P11652) + mutB (P11653); cofactors: adenosylcobalamin
   enzyme: methylmalonyl-CoA mutase [Chloroflexus aurantiacus], encoded by Caur_2509 (A9WI24) + Caur_2508 (A9WI23)
   enzyme: methylmalonyl-CoA mutase [Metallosphaera sedula], encoded by Msed_0638 (A4YEG1) + Msed_2055 (A4YIE3); cofactors: adenosylcobalamin
   enzyme: methylmalonyl-CoA mutase [Homo sapiens], encoded by MUT (P22033); cofactors: adenosylcobalamin; located in mitochondrion
   enzyme: methylmalonyl-CoA mutase [Cereibacter sphaeroides], encoded by mcmA (RHOS4_07790)
   enzyme: methylmalonyl-CoA mutase, gene not recorded (protein methylmalonyl-CoA mutase subunit); cofactors: adenosylcobalamin
   enzyme: methylmalonyl-CoA mutase, gene not recorded
   enzyme: methylmalonyl-CoA mutase [Escherichia coli], encoded by scpA (b2917); cofactors: adenosylcobalamin; inhibited by Mn2+, Zn2+; located in cytosol

Genes (31): BCKDHB, BCKDHA, DBT, DLD, Msed_1375, Msed_0148, Msed_0147, pccA, pccB, Caur_3435, Caur_2034, PCCA, Pcca, Pccb, accB, accC, PCCB, mcee, epi, MCEE, GI:18042134, Msed_0639, mutA, mutB, Caur_2509, Caur_2508, Msed_0638, Msed_2055, MUT, mcmA, scpA
